FBXO16 (Homo sapiens): relations recorded in Comparative Toxicogenomics Database
Pathway Commons computed the links between genes from records about chemicals. Many just mean that two genes share a chemical or a treatment in the cited papers.

FBXO16 has its expression controlled by NOG [PMID 27188386].
FBXO16 is affected by 17beta-estradiol [PMID 31614463]; 2,2',4,4'-Tetrabromodiphenyl ether [PMID 19095052]; N(alpha)-methyl-L-tryptophan [PMID 31054353]; S-(1,2-dichlorovinyl)-L-cysteine [PMID 35811015]; aflatoxin B1 [PMID 22100608]; all-trans-retinoic acid [PMID 33167477]; amiodarone [PMID 19774075]; bisphenol A [PMID 31601247]; butanal [PMID 26079696]; copper(II) sulfate [PMID 19549813]; cyclosporin A [PMID 20106945, 21632981, 25562108, 27989131]; dorsomorphin [PMID 27188386]; entinostat [PMID 27188386]; ethyl methanesulfonate [PMID 23649840]; formaldehyde [PMID 27905399]; fulvestrant [PMID 31601247]; hydroquinone O-beta-D-glucopyranoside [PMID 17103032]; imatinib methanesulfonate [PMID 19208803]; kojic acid [PMID 16595896]; lipopolysaccharide [PMID 35811015]; methyl methanesulfonate [PMID 23649840]; methylmercury chloride [PMID 28001369]; phenylmercury acetate [PMID 27188386]; sodium arsenite [PMID 34032870]; sunitinib [PMID 31533062].
FBXO16 is affected by trichostatin A [PMID 24935251, 26272509, 27188386, 28542535]; tunicamycin [PMID 22378314]; valproic acid [PMID 23179753, 25979313, 26272509, 27188386, 29154799]; vorinostat [PMID 26272509, 27188386].